Pathway figure: Main intracellular signalling pathways after activation of 5-HT2A-C receptors by N,N-dimethyltryptamine (DMT)
Paper: Toxicokinetics and Toxicodynamics of Ayahuasca Alkaloids N,N-Dimethyltryptamine (DMT), Harmine, Harmaline and Tetrahydroharmine: Clinical and Forensic Impact. Andreia Machado Brito-da-Costa, et al. Pharmaceuticals (Basel). 2020 Nov;13(11):334. PMC7690791, F4
Automatic matches of the figure's words to Mus musculus gene names (unchecked): da, pc, pk, Tip3

Caption: Main intracellular signalling pathways after activation of 5-HT2A-C receptors by N,N-dimethyltryptamine (DMT). The main downstream signalling pathway of these receptors, for a long time assumed to be critical for the action of psychedelics [], is coupled to Gq, resulting in the activation of phosphatidylinositol-specific phospholipase C (PLC) [,,]. PLC hydrolyses phosphatidylinositol membrane lipids, resulting in the generation of inositol-1,4,5-triphosphate (IP3) and diacylglycerol (DAG) []. Whilst IP3 leads to calcium release from intracellular vesicles, resulting in depolarization of the neuronal membrane, DAG remains bound to the membrane and activates a second messenger, the protein kinase C (PKC), ultimately responsible for the mediation of the cellular physiological response. Another signalling pathway later identified, whose significance is still not well characterised [], correspond to the stimulation of phospholipase A2 (PLA2), that consequently hydrolyses arachidonic acid (AA)-containing phospholipids, producing free AA and lysophospholipid []. 5-HT: Serotonin.
